One subsystem of OptFlux repository model iFap484, a genome-scale metabolic model of Faecalibacterium prausnitzii: 5 reactions and 9 genes.

1. ferrichrome transport via ABC system (periplasm), EC 3.6.3.34
   ATP_C10H16N5O13P3 [cytosol] + H2O_H2O [cytosol] + Ferrichrome [extraorganism] → ADP_C10H15N5O10P2 [cytosol] + H+ [cytosol] + Phosphate_H3O4P [cytosol] + Ferrichrome [cytosol]
   Genes: FAEPRAA2165_01461 and FAEPRAA2165_02911 and FAEPRAA2165_03107 and FAEPRAA2165_01462 and FAEPRAA2165_01463 and FAEPRAA2165_02910 and FAEPRAA2165_03110 and FAEPRAA2165_01464 and FAEPRAA2165_03108

2. Ferrichrome reductase
   Flavin adenine dinucleotide reduced_C27H35N9O15P2 + 2 Ferrichrome → 2 H+ + Flavin adenine dinucleotide oxidized_C27H33N9O15P2 + 2 Fe2+_Fe + 2 Ferrichrome minus Fe(III)_C27H42N9O12  (cytosol)
   Genes: FAEPRAA2165_01461 and FAEPRAA2165_02911 and FAEPRAA2165_03107 and FAEPRAA2165_01462 and FAEPRAA2165_01463 and FAEPRAA2165_02910 and FAEPRAA2165_03110 and FAEPRAA2165_01464 and FAEPRAA2165_03108

3. ferrichrome (minus Fe) secretion (to periplasm)
   H+ [extraorganism] + Ferrichrome minus Fe(III)_C27H42N9O12 [cytosol] → H+ [cytosol] + Ferrichrome minus Fe(III)_C27H42N9O12 [extraorganism]
   Genes: FAEPRAA2165_01461 and FAEPRAA2165_02911 and FAEPRAA2165_03107 and FAEPRAA2165_01462 and FAEPRAA2165_01463 and FAEPRAA2165_02910 and FAEPRAA2165_03110 and FAEPRAA2165_01464 and FAEPRAA2165_03108

4. Ferrichrome reductase
   Reduced FMN_C17H21N4O9P + 2 Ferrichrome → 2 H+ + FMN_C17H21N4O9P + 2 Fe2+_Fe + 2 Ferrichrome minus Fe(III)_C27H42N9O12  (cytosol)
   Genes: FAEPRAA2165_01461 and FAEPRAA2165_02911 and FAEPRAA2165_03107 and FAEPRAA2165_01462 and FAEPRAA2165_01463 and FAEPRAA2165_02910 and FAEPRAA2165_03110 and FAEPRAA2165_01464 and FAEPRAA2165_03108

5. Ferrichrome reductase
   Reduced riboflavin_C17H22N4O6 + 2 Ferrichrome → 2 H+ + Riboflavin_C17H20N4O6 + 2 Fe2+_Fe + 2 Ferrichrome minus Fe(III)_C27H42N9O12  (cytosol)
   Genes: FAEPRAA2165_01461 and FAEPRAA2165_02911 and FAEPRAA2165_03107 and FAEPRAA2165_01462 and FAEPRAA2165_01463 and FAEPRAA2165_02910 and FAEPRAA2165_03110 and FAEPRAA2165_01464 and FAEPRAA2165_03108

Genes: FAEPRAA2165_01461, FAEPRAA2165_02911, FAEPRAA2165_03107, FAEPRAA2165_01462, FAEPRAA2165_01463, FAEPRAA2165_02910, FAEPRAA2165_03110, FAEPRAA2165_01464, FAEPRAA2165_03108

Subsystem: Ferrichrome